Cytochrome P450 19A1 (gene CYP19A1, UniProt P11511, HMDBP01561, locus 15q21.1); also called Aromatase, CYPXIX, Cytochrome P-450AROM, Estrogen synthase

Organism: Homo sapiens
EC: 1.14.14.14
Location: Peripheral membrane protein; Membrane
General function: Involved in monooxygenase activity
Specific function: Catalyzes the formation of aromatic C18 estrogens from C19 androgens.
Domains: p450 (PF00067)

Reactions:
RH+reduced flavoprotein + Oxygen = ROH+oxidized flavoprotein + Water (experimental data)

Associated metabolites:
Androstenedione (PMID 15800924); 19-Hydroxyandrost-4-ene-3,17-dione; 5-Androstenediol; Heme; Testosterone (PMID 19934256); Danazol; Formic acid; Estrone; Estradiol; NADP; NADPH; Linoleic acid; Arachidonic acid; Parathion; Oxygen; Formaldehyde; Caffeine; all-trans-Retinoic acid; Paraxanthine; Valproic acid; Water; 5,6-Epoxy-8,11,14-eicosatrienoic acid; 8,9-Epoxyeicosatrienoic acid; Testosterone sulfate; Hydrogen sulfide; 7a-Hydroxytestosterone; 19-Oxotestosterone; 6-Hydroxymelatonin; 15(S)-HPETE; 14,15-Epoxy-5,8,11-eicosatrienoic acid; 11,12-Epoxyeicosatrienoic acid; 16(R)-HETE; 11,12,15-THETA; 11H-14,15-EETA; 11,14,15-THETA; 9,10-Epoxyoctadecenoic acid; 12,13-EpOME; Codeine; Citalopram; 15H-11,12-EETA; 19-Oxoandrost-4-ene-3,17-dione; 19-Hydroxytestosterone; 19(S)-HETE; Diethylstilbestrol (PMID 19934256); Chlorotrianisene (PMID 6804461); Etomidate (PMID 19934256); Methadone (PMID 19934256); Aminoglutethimide (PMID 17139284, 17016423, 16332571, 16244789, 16474421, 17602675, 11752352); Mefloquine (PMID 19934256); Levonorgestrel (PMID 19934256); Carbimazole (PMID 3398530); Betamethasone (PMID 19934256); Raloxifene (PMID 19934256); N-Desmethyltamoxifen (PMID 19934256); Chlorphenesin (PMID 16077170, 15070871); Terbinafine (PMID 19934256); Drostanolone (PMID 18983844); Clomifene (PMID 19934256); Testolactone (PMID 11752352, 11792932, 9521275, 16766117, 16190763); Edetic Acid (PMID 9418012, 2546553, 12392814, 18499441); Nandrolone phenpropionate (PMID 19934256); Exemestane (PMID 11752352, 19930708, 19436613, 19337436, 19156139, 20360896, 18728707, 17020418, 15814851, 19934256); Letrozole (PMID 11752352, 14505258, 15026471, 10388095, 19934256); Tioconazole (PMID 19934256); Melatonin (PMID 19934256); Miconazole (PMID 19934256); Econazole (PMID 19934256); Anastrozole (PMID 11752352, 19470631, 16439860, 18073378, 16034487, 17693420, 19794821, 19753124, 19389994, 19934256); Levomethadyl Acetate (PMID 19934256); Paclitaxel (PMID 19934256); Dexamethasone (PMID 19934256); Bifonazole (PMID 19934256); Cyproterone (PMID 19934256); Substance P (PMID 7525952); Sulfathiazole (PMID 20630653); Methyltestosterone (PMID 19934256); Nandrolone decanoate (PMID 17301684)

Pathways:
17-Beta Hydroxysteroid Dehydrogenase III Deficiency (SMP00356); Androgen and Estrogen Metabolism (SMP00068); Androstenedione Metabolism (SMP30406); Aromatase deficiency (SMP00565); Steroid hormone biosynthesis (map00140)

Gene Ontology:
Biological process: xenobiotic metabolic process; cellular response to hydrostatic pressure; response to morphine; bile acid metabolic process; progesterone metabolic process; male gonad development; androgen metabolic process; response to estradiol stimulus; granulocyte differentiation; bone development; response to herbicide; response to ionizing radiation; biphenyl metabolic process; cellular response to fibroblast growth factor stimulus; cellular response to follicle-stimulating hormone stimulus; dibenzo-p-dioxin metabolic process; hippocampus development; phthalate metabolic process; adrenal gland development; response to testosterone stimulus; estrogen biosynthetic process; small molecule metabolic process; response to cesium ion; regulation of synapse structure and activity; prostate gland growth; melatonin metabolic process; cellular response to glucose stimulus; response to drug; hypothalamus development
Cellular component: terminal button; synaptic vesicle; dendritic spine; neuronal cell body; cytosol; endoplasmic reticulum membrane
Function: heme binding; cation binding; metal ion binding; binding; catalytic activity; transition metal ion binding; oxidoreductase activity; electron carrier activity; iron ion binding; monooxygenase activity; ion binding
Molecular function: heme binding; electron carrier activity; oxygen binding; iron ion binding; aromatase activity
Process: oxidation reduction; metabolic process

References:
PMID 15489334, PMID 16964243, PMID 18987736, PMID 2973313, PMID 3390233, PMID 2848247, PMID 2541021, PMID 2808431, PMID 2691883, PMID 1371509, PMID 3018730, PMID 3653507, PMID 2040633, PMID 7690033, PMID 3964273, PMID 8117272, PMID 19129847, PMID 8265607, PMID 8530621, PMID 9211678